Lanostane derivatives
=====================

SwissLipids class SLM:000501253.
Parent class: Steroids and derivatives
ChEBI: CHEBI:131632
Subclasses: Lanostane sterols; Lanostane esters; Lanostane acids